MNXR161131: Phospholipid: diacylglycerol acyltransferase (20:5(5Z,8Z,11Z,14Z,17Z)/20:5(5Z,8Z,11Z,14Z,17Z)/20:5(5Z,8Z,11Z,14Z,17Z))

Reaction: 1,2-Diacyl-sn-glycerol(20:5(5Z,8Z,11Z,14Z,17Z)/20:5(5Z,8Z,11Z,14Z,17Z)) + Phosphatidylethanolamine(14:0/20:5(5Z,8Z,11Z,14Z,17Z)) = Triacylglycerol (20:5(5Z,8Z,11Z,14Z,17Z)/20:5(5Z,8Z,11Z,14Z,17Z)/20:5(5Z,8Z,11Z,14Z,17Z)) + 1-tetradecanoyl-sn-glycero-3-phosphoethanolamine
Not balanced or not checked.
Compounds:
- 1,2-Diacyl-sn-glycerol(20:5(5Z,8Z,11Z,14Z,17Z)/20:5(5Z,8Z,11Z,14Z,17Z)) (MNXM1091561; biggM:12dgr205n3)
- Phosphatidylethanolamine(14:0/20:5(5Z,8Z,11Z,14Z,17Z)) (MNXM1093843; biggM:pe140205n3)
- Triacylglycerol (20:5(5Z,8Z,11Z,14Z,17Z)/20:5(5Z,8Z,11Z,14Z,17Z)/20:5(5Z,8Z,11Z,14Z,17Z)) (MNXM1094232; biggM:tag205n3205n3205n3)
- 1-tetradecanoyl-sn-glycero-3-phosphoethanolamine (MNXM1369092; chebi:84299), C19H40NO7P, charge 0, SMILES CCCCCCCCCCCCCC(=O)OC[C@@H](O)COP(=O)([O-])OCC[NH3+]

The same reaction in each source database:
- BiGG PLDAGAT_EPA_EPA_EPA_PE_9_c (Phospholipid: diacylglycerol acyltransferase (20:5(5Z,8Z,11Z,14Z,17Z)/20:5(5Z,8Z,11Z,14Z,17Z)/20:5(5Z,8Z,11Z,14Z,17Z))): 1-Acyl-sn-glycero-3-phosphoethanolamine (n-C14:0) + Triacylglycerol (20:5(5Z,8Z,11Z,14Z,17Z)/20:5(5Z,8Z,11Z,14Z,17Z)/20:5(5Z,8Z,11Z,14Z,17Z)) = 1,2-Diacyl-sn-glycerol(20:5(5Z,8Z,11Z,14Z,17Z)/20:5(5Z,8Z,11Z,14Z,17Z)) + Phosphatidylethanolamine(14:0/20:5(5Z,8Z,11Z,14Z,17Z))
